Organism: Homo sapiens
Type: enzyme
EC: 2.7.3.2
Location: Cytoplasm
General function: Involved in kinase activity
Specific function: Reversibly catalyzes the transfer of phosphate between ATP and various phosphogens (e.g. creatine phosphate). Creatine kinase isoenzymes play a central role in energy transduction in tissues with large, fluctuating energy demands, such as skeletal muscle, heart, brain and spermatozoa.
Domains: ATP-gua_Ptrans (PF00217), ATP-gua_PtransN (PF02807)

## Reactions
reaction R01881 (experimental data)

## Pathways
Arginine and proline metabolism (map00330); Arginine and proline metabolism (map00330); Arginine: Glycine Amidinotransferase Deficiency (AGAT Deficiency) (SMP00362); Creatine deficiency, guanidinoacetate methyltransferase deficiency (SMP00504); Guanidinoacetate Methyltransferase Deficiency (GAMT Deficiency) (SMP00188); Hyperornithinemia with gyrate atrophy (HOGA) (SMP00505); Hyperornithinemia-hyperammonemia-homocitrullinuria [HHH-syndrome] (SMP00506); Hyperprolinemia Type I (SMP00361); Hyperprolinemia Type II (SMP00360); L-arginine:glycine amidinotransferase deficiency (SMP00507); Ornithine Aminotransferase Deficiency (OAT Deficiency) (SMP00363); Prolidase Deficiency (PD) (SMP00207); Prolinemia Type II (SMP00208)

## Associated metabolites
Creatine (PMID 16875703, 17148442, 17036164, 1731757); Phosphocreatine; Adenosine triphosphate; ADP

## Gene Ontology
Biological process: creatine metabolic process; cellular chloride ion homeostasis; brain development; cellular nitrogen compound metabolic process
Cellular component: mitochondrion; cytosol
Function: kinase activity; transferase activity, transferring phosphorus-containing groups; transferase activity; catalytic activity
Molecular function: ATP binding; creatine kinase activity

## References
PMID 14702039, PMID 15489334, PMID 18669648, PMID 19413330, PMID 3034271, PMID 3692484, PMID 2883200, PMID 2771648, PMID 2828370, PMID 7637327, PMID 8186255

Protein: Creatine kinase B-type (gene CKB, UniProt P12277, HMDBP00720, locus 14q32); also called B-CK, Creatine kinase B chain